Organism: Bos taurus
Type: enzyme
EC: 3.1.3.43
General function: Signal transduction mechanisms
Specific function: Catalyzes the dephosphorylation and concomitant reactivation of the alpha subunit of the E1 component of the pyruvate dehydrogenase complex.

Associated metabolites
Magnesium

Protein: [Pyruvate dehydrogenase [acetyl-transferring]]-phosphatase 1, mitochondrial (gene PDP1, UniProt P35816, BMDBP00498)